MNXR182037: quinone reductase

Reaction: NADH + 2-demethylmenaquinone-6 + H(+) = 2-demethylmenaquinol-6 + NAD(+)
Mass and charge balanced.
Compounds:
- NADH (MNXM10; chebi:57945), C21H27N7O14P2, charge -2, SMILES NC(=O)C1=CN([C@@H]2O[C@H](COP(=O)([O-])OP(=O)([O-])OC[C@H]3O[C@@H](N4C=NC5=C4N=CN=C5N)[C@H](O)[C@@H]3O)[C@@H](O)[C@H]2O)C=CC1
- 2-demethylmenaquinone-6 (MNXM17203; metacycM:CPD-9732), C40H54O2, charge 0, SMILES CC(C)=CCC/C(C)=C/CC/C(C)=C/CC/C(C)=C/CC/C(C)=C/CC/C(C)=C/CC1=CC(=O)C2=C(C=CC=C2)C1=O
- H(+) (MNXM1; mnx:PROTON), H, charge 1, SMILES [H+]
- 2-demethylmenaquinol-6 (MNXM8527; chebi:84539), C40H56O2, charge 0, SMILES CC(C)=CCC/C(C)=C/CC/C(C)=C/CC/C(C)=C/CC/C(C)=C/CC/C(C)=C/CC1=CC(O)=C2C=CC=CC2=C1O
- NAD(+) (MNXM8; chebi:57540), C21H26N7O14P2, charge -1, SMILES NC(=O)C1=CC=C[N+]([C@@H]2O[C@H](COP(=O)([O-])OP(=O)([O-])OC[C@H]3O[C@@H](N4C=NC5=C4N=CN=C5N)[C@H](O)[C@@H]3O)[C@@H](O)[C@H]2O)=C1
EC numbers: 1.6.5.2 (NAD(P)H dehydrogenase (quinone))

The same reaction in each source database:
- ModelSEED rxn36797 (quinone reductase; DT-diaphorase; NAD(P)H dehydrogenase; NAD(P)H dehydrogenase (quinone); NAD(P)H menadione reductase; NAD(P)H-quinone dehydrogenase; NAD(P)H-quinone oxidoreductase; NAD(P)H2 dehydrogenase (quinone); NAD(P)H: (quinone-acceptor)oxidoreductase; NAD(P)H: menadione oxidoreductase; NAD(P)H:(quinone-acceptor) oxidoreductase; NAD(P)H:quinone oxidoreductase; NADH-menadione reductase; NQO1; NQOR-RXN.c.metaexp.CPD-12116_CPD-9732_NAD_NADH; QR1; dehydrogenase, reduced nicotinamide adenine dinucleotide (phosphate, quinone); diaphorase; flavoprotein NAD(P)H-quinone reductase; menadione oxidoreductase; menadione reductase; naphthoquinone reductase; p-benzoquinone reductase; phylloquinone reductase; reduced NAD(P)H dehydrogenase; reduced nicotinamide-adenine dinucleotide (phosphate) dehydrogenase; viologen accepting pyridine nucleotide oxidoreductase; vitamin K reductase; vitamin-K reductase): NADH + H+ + DMK-6 = NAD + DMKH2-6
- ModelSEED rxn36873 (quinone reductase; DT-diaphorase; NAD(P)H dehydrogenase; NAD(P)H dehydrogenase (quinone); NAD(P)H menadione reductase; NAD(P)H-quinone dehydrogenase; NAD(P)H-quinone oxidoreductase; NAD(P)H2 dehydrogenase (quinone); NAD(P)H: (quinone-acceptor)oxidoreductase; NAD(P)H: menadione oxidoreductase; NAD(P)H:(quinone-acceptor) oxidoreductase; NAD(P)H:quinone oxidoreductase; NADH-menadione reductase; NQO1; NQOR-RXN.d.metaexp.CPD-12116_CPD-9732_NAD_NADH; QR1; dehydrogenase, reduced nicotinamide adenine dinucleotide (phosphate, quinone); diaphorase; flavoprotein NAD(P)H-quinone reductase; menadione oxidoreductase; menadione reductase; naphthoquinone reductase; p-benzoquinone reductase; phylloquinone reductase; reduced NAD(P)H dehydrogenase; reduced nicotinamide-adenine dinucleotide (phosphate) dehydrogenase; viologen accepting pyridine nucleotide oxidoreductase; vitamin K reductase; vitamin-K reductase): NADH + H+ + DMK-6 = NAD + DMKH2-6
